Pathway figure: PPAR signaling pathway of potential targets of allicin
Paper: Use of Network Pharmacology to Investigate the Mechanism by Which Allicin Ameliorates Lipid Metabolism Disorder in HepG2 Cells. Bijun Cheng, et al. Evid Based Complement Alternat Med. 2021;2021:3956504. PMC7815415, F5
Possible Homo sapiens genes, matched automatically to the figure's text: APOA1, PLTP, LPL, MMP1, ILK, UBC
Possible Mus musculus genes, matched automatically to the figure's text: Pltp, Ad, Lpl, Cpt2, Ilk, Ubc
